ALDH2 (Homo sapiens): relations recorded in PhosphoSitePlus

ALDH2 has its phosphorylation controlled by PRKAA1 [PMID 30375985]; PRKCE [PMID 28056995].